LINC00942 (Homo sapiens): relations recorded in Comparative Toxicogenomics Database
Pathway Commons computed the links between genes from records about chemicals. Many just mean that two genes share a chemical or a treatment in the cited papers.

LINC00942 has its expression controlled by NOG [PMID 27188386].
LINC00942 is affected by aristolochic acid A [PMID 33212167]; benzo[a]pyrene [PMID 27901495]; cadmium atom [PMID 31738976]; dorsomorphin [PMID 27188386]; nickel atom [PMID 25583101]; valproic acid [PMID 26272509, 27188386, 29154799].